microRNA: mmu-miR-344g-3p
Species: Mus musculus
Database: miRTarBase
Content: experimentally tested microRNA to target interactions; genes are those of the organism named

Weak evidence from HITS-CLIP, PMID 19536157 (2):
Ubtf, Nipal4

Weak evidence from HITS-CLIP, PMID 21258322 (2):
Ubp1 Plekhg1

Weak evidence from HITS-CLIP, PMID 23142080 (2):
Gabpa, Pax2

Weak evidence from HITS-CLIP, PMID 25083871 (1):
Pkia
